Pathway: GMP biosynthesis
Organism: Thermococcus kodakarensis (strain ATCC BAA-918 / JCM 12380 / KOD1) (Pyrococcus kodakaraensis (strain KOD1))

Class: Purine metabolism

Sub-pathway: GMP from XMP (L-Gln route)
Step 1 of 1: GMP synthase [glutamine-hydrolyzing] subunit A, gene guaAA (TK0190), UniProt Q5JFM4, EC 6.3.5.2
  XMP + L-glutamine + ATP + H2O = GMP + L-glutamate + AMP + diphosphate + 2 H(+) [RHEA:11680]
  Evidence for the pathway: by sequence model
Step 1 of 1: GMP synthase [glutamine-hydrolyzing] subunit B, gene guaAB (TK0193), UniProt Q5JFM1, EC 6.3.5.2
  XMP + L-glutamine + ATP + H2O = GMP + L-glutamate + AMP + diphosphate + 2 H(+) [RHEA:11680]
  Evidence for the pathway: by sequence model
